SynGO synapse annotation of Traf6
GO-CAM causal activity model. Organism: Mus musculus.
Rationale: Traf6 is the E3 ubiquitin ligase that mediates constitutive K63 ubiquitination of PSD-95 (DLG4). Together with its deubiquitinase counterpart CYLD (SynGO annotation #4535) it controls PSD-95's clustering efficacy in spines and in turn controls cell surface availability of NMDA receptors in the postsynaptic membrane. Fig. 5D,E shows reduction of PSD-95 clustering upon Traf6 knock-down. Further: "Knocking down TRAF6 prevented the AP5-elicited increase of PSD-95 ubiquitination (Fig. 7G), supporting the notion that TRAF6 mediates constitutive K63 ubiquitination of PSD-95.". Experimental description: the paper deals with both mouse and rat. Here we annotate Figure 5, which uses mice. Figure 5 legend states "(A) PSD-95-KO mouse neurons transfected with Myc-PSD-95 or Myc-K558R and immunostained with anti-Myc. "
Gene products: Traf6

Annotated activities:
1. activity of Traf6 [RNAi, cell fractionation, cell-based assay, confocal microscopy, qualitative western immunoblotting: PMID 28973854]
   part of: regulation of neurotransmitter receptor localization to postsynaptic specialization membrane (occurs in glutamatergic synapse (part of hippocampal formation)) [PMID 28973854]